Diquat
Lymnaea stagnalis, Comparative Toxicogenomics Database, MeSH D004178

Diquat affects the expression of mRNA:
- ACADS, ACP1, ACYP, ANKRD1, AP3D1, ARPC2, B4GALT6, BDH1, CD109, CRPPA, DDX18, DPM3, DUT, ENDOG, ENPEP, F9, FAR, FKBP2, GARS1, GINS2, GOT1, GSTZ1, KLHL10, KLK4, L1CAM, LGALS9, LIPA, MAPT, METTL3, MIOX, MP1, MRPL2, NAPA, NARS1, NDUFS6, NEDD4, NHP2, NIP7, NOP2, NOS, NR1I3.S, NUP62, PAK1, PCM, PECR, PIN4, POLR1H, POLR2I, PPP3R1B, PRDX6, PRPF4, PSMD9, PTEN, PUS1, PWP1, QARS1, RAB11A, RAB3B, RBMX2, REXO4, RHOU, RPB2, SIRT5, SLC25A46, SLC37A3, SRSF4, SRSF5, TDH, TFIIB, TXNL4A, U2AF2, XAB2, YKT6 (PMID 22814884)
